Organism: Mus musculus
Source: CORUM
Purification: coimmunoprecipitation
Reference: PMID 9218590

Subunits (1):
- Cd247 (CD247 antigen): T-cell surface glycoprotein CD3 zeta chain

Complex: Cd247 homodimer complex
Functions: intracellular protein transport; protein targeting; protein transport; plasma membrane
